# NuA3 histone acetyltransferase complex
Organism: Saccharomyces cerevisiae S288C
Source: CYC2008 curated catalogue

Subunits:
- EAF6
- NTO1
- SAS3
- TAF14
- YNG1

Method: Affinity Capture-MS
References: PMID 12077334